# sigF regulon

Organism: Bacillus subtilis subsp. subtilis str. 168
Source: Abasy Atlas

Activated targets (114):
- katX (BSU38630), catalase X: weak evidence
- yfiL (BSU08310), ABC transporter ATP-binding protein: weak evidence
- yfiM (BSU08320), transport permease YfiM: weak evidence
- yjbA (BSU11410), hypothetical protein: weak evidence
- new_1569226_1569349_c: weak evidence
- yrzO (BSU26619), hypothetical protein: weak evidence
- clpC (BSU00860), negative regulator of genetic competence ClpC/MecB: weak evidence
- spoIIAB (BSU23460), anti-sigma F factor: weak evidence
- spoIIAA (BSU23470), anti-sigma F factor antagonist: weak evidence
- csbX (BSU27760), alpha-ketoglutarate permease: weak evidence
- rsfA (BSU37620), prespore-specific transcriptional regulator RsfA: weak evidence
- spoIVB (BSU24230), peptidase S55: weak evidence
- cydD (BSU38730), ATP-binding/permease protein CydD: weak evidence
- yqhQ (BSU24490), hypothetical protein: weak evidence
- ftsH (BSU00690), ATP-dependent zinc metalloprotease FtsH: weak evidence
- bofC (BSU27750), general stress protein BofC: weak evidence
- yhcN (BSU09150), lipoprotein: weak evidence
- yhcM (BSU09140), hypothetical protein: weak evidence
- radA (BSU00870), DNA repair protein RadA: weak evidence
- ywzB (BSU36780), membrane protein: weak evidence
- gerAA (BSU33050), spore germination protein A1: weak evidence
- gerAB (BSU33060), spore germination protein A2: weak evidence
- gerAC (BSU33070), spore germination protein A3: weak evidence
- yckD (BSU03400), hypothetical protein: weak evidence
- spoVT (BSU00560), stage V sporulation protein T: weak evidence
- yqzE (BSU24660), hypothetical protein: weak evidence
- yqzG (BSU24650), hypothetical protein: weak evidence
- BSU35609, pseudo: weak evidence
- ypfB (BSU22900), hypothetical protein: weak evidence
- sigE (BSU15320), RNA polymerase sigma-E factor: weak evidence
- sigG (BSU15330), RNA polymerase sigma-G factor: weak evidence
- sigF (BSU23450), RNA polymerase sigma-F factor: weak evidence
- rpoZ (BSU15690), DNA-directed RNA polymerase subunit omega: weak evidence
- cydA (BSU38760), cytochrome d ubiquinol oxidase subunit 1: weak evidence
- cydB (BSU38750), cytochrome d ubiquinol oxidase subunit 2: weak evidence
- cydC (BSU38740), ATP-binding/permease protein CydC: weak evidence
- ytfI (BSU29510), hypothetical protein: weak evidence
- csfB (BSU00240), sporulation protein CsfB: weak evidence
- ytfJ (BSU29500), spore protein YtfJ: weak evidence
- gmk (BSU15680), guanylate kinase: weak evidence
- ylzA (BSU15670), hypothetical protein: weak evidence
- spoIIGA (BSU15310), sporulation sigma-E factor-processing peptidase: weak evidence
- ylbC (BSU14960), membrane protein: weak evidence
- tlp (BSU18030), small acid-soluble spore protein Tlp: weak evidence
- yabT (BSU00660), serine/threonine protein kinase: weak evidence
- yqxA (BSU25520), hypothetical protein: weak evidence
- yfhE (BSU08500), hypothetical protein: weak evidence
- yfhD (BSU08490), hypothetical protein: weak evidence
- yfhF (BSU08510), epimerase family protein YfhF: weak evidence
- pbpG (BSU37510), penicillin-binding protein 2D: weak evidence
- comGB (BSU24720), ComG operon protein 2: weak evidence
- yabK (BSU00540), hypothetical protein: weak evidence
- pbpI (BSU27310), penicillin-binding protein 4B: weak evidence
- murAA (BSU36760), UDP-N-acetylglucosamine 1-carboxyvinyltransferase 1: weak evidence
- spoIIR (BSU36970), stage II sporulation protein R: weak evidence
- gerD (BSU01550), spore germination protein GerD: weak evidence
- comGF (BSU24680), ComG operon protein 6: weak evidence
- hprT (BSU00680), hypoxanthine-guanine phosphoribosyltransferase: weak evidence
- citN (BSU39060), secondary transporter of divalent metal ions/citrate complexes: weak evidence
- yrdR (BSU26620), transporter: weak evidence
- disA (BSU00880), diadenylate cyclase; DNA integrity scanning protein; cell cycle checkpoint DNA scanning protein: weak evidence
- comGC (BSU24710), ComG operon protein 3: weak evidence
- yloC (BSU15660), hypothetical protein: weak evidence
- comGA (BSU24730), ComG operon protein 1: weak evidence
- comGG (BSU24670), ComG operon protein 7: weak evidence
- yphB (BSU22850), conserved membrane protein of unknown function: weak evidence
- comGE (BSU24690), ComG operon protein 5: weak evidence
- comGD (BSU24700), ComG operon protein 4: weak evidence
- yhfW (BSU10390), rieske 2Fe-2S iron-sulfur protein YhfW: weak evidence
- gpr (BSU25540), germination protease: weak evidence
- yyaC (BSU40950), hypothetical protein: weak evidence
- tuaB (BSU35600), teichuronic acid biosynthesis protein TuaB: weak evidence
- tuaC (BSU35590), teichuronic acid biosynthesis glycosyltransferase TuaC: weak evidence
- tuaA (BSU35610), pseudo: weak evidence
- tuaF (BSU35560), teichuronic acid biosynthesis protein TuaF: weak evidence
- tuaG (BSU35550), teichuronic acid biosynthesis glycosyltransferase TuaG: weak evidence
- tuaD (BSU35580), UDP-glucose 6-dehydrogenase TuaD: weak evidence
- tuaE (BSU35570), teichuronic acid biosynthesis protein TuaE: weak evidence
- yabS (BSU00650), hypothetical protein: weak evidence
- tilS (BSU00670), tRNA(ile)-lysidine synthase: weak evidence
- yqhP (BSU24500), hypothetical protein: weak evidence
- sspN (BSU18020), small acid-soluble spore protein N: weak evidence
- yqhG (BSU24590), hypothetical protein: weak evidence
- lon2 (BSU28210), spore-specific ATP-dependent protease LonB: weak evidence
- yqhH (BSU24580), ATP-dependent helicase YqhH: weak evidence
- yrzR (BSU27469), hypothetical protein: weak evidence
- yrzQ (BSU27468), hypothetical protein: weak evidence
- ypzI (BSU22869), hypothetical protein: weak evidence
- tuaH (BSU35540), teichuronic acid biosynthesis glycosyltransferase TuaH: weak evidence
- dacF (BSU23480), D-alanyl-D-alanine carboxypeptidase DacF: weak evidence
- lplD (BSU07130), alpha-galacturonidase: weak evidence
- yetF (BSU07140), hypothetical protein: weak evidence
- mcsA (BSU00840), hypothetical protein: weak evidence
- mcsB (BSU00850), ATP:guanido phosphotransferase YacI: weak evidence
- ywnJ (BSU36540), membrane protein: weak evidence
- yfiN (BSU08330), transport permease YfiN: weak evidence
- yqcK (BSU25800), hypothetical protein: weak evidence
- yrrS (BSU27300), membrane protein: weak evidence
- spoIIE (BSU00640), stage II sporulation protein E: weak evidence
- yphA (BSU22860), hypothetical protein: weak evidence
- yhfM (BSU10280), hypothetical protein: weak evidence
- arsB (BSU25790), arsenite resistance protein ArsB: weak evidence
- arsC (BSU25780), arsenate reductase ArsC: weak evidence
- ymfJ (BSU16880), hypothetical protein: weak evidence
- spoIIP (BSU25530), stage II sporulation protein P: weak evidence
- spoIIQ (BSU36550), stage II sporulation protein Q: weak evidence
- arsR (BSU25810), arsenical resistance operon repressor: weak evidence
- yuiC (BSU32070), hypothetical protein: weak evidence
- ytkD (BSU30630), 8-oxo-dGTP diphosphatase YtkD: weak evidence
- ywmB (BSU36770), hypothetical protein: weak evidence
- ytzC (BSU30470), hypothetical protein: weak evidence
- ylbB (BSU14950), hypothetical protein: weak evidence
- ctsR (BSU00830), transcriptional regulator CtsR: weak evidence
- ytzL (BSU30739), hypothetical protein: weak evidence

Regulator gene: BSU23450, RNA polymerase sporulation-specific sigma factor (sigma-F)
